Tgfb1 (MGI:MGI:98725)
Organism: Mus musculus
Type: Gene Ontology causal activity model

Annotated activities:
- Tgfb1 acts causally upstream of or within positive regulation of transcription by RNA polymerase II (input Foxp3) [PMID 18997793]
- Tgfb1 acts causally upstream of or within positive regulation of smooth muscle cell differentiation [PMID 8616889]
- Tgfb1 acts causally upstream of regulation of enamel mineralization (occurs in ameloblast) [PMID 30243146, PMID 31336344]
- Tgfb1 acts causally upstream of or within regulation of cartilage development [PMID 20501701]
- Tgfb1 acts causally upstream of or within positive regulation of epithelial to mesenchymal transition [PMID 18794329]
- Tgfb1 acts causally upstream of or within regulatory T cell differentiation (occurs in thymus; results in acquisition of features of T cell) [PMID 17481928]
- Tgfb1 acts causally upstream of or within regulation of DNA binding [PMID 15282343]
- Tgfb1 acts causally upstream of or within regulatory T cell differentiation [PMID 15100250]
- Tgfb1 acts causally upstream of or within mononuclear cell proliferation (occurs in lung) [PMID 17481928]
- Tgfb1 acts causally upstream of or within positive regulation of fibroblast proliferation [PMID 23871832]
- Tgfb1 acts causally upstream of or within lymph node development [PMID 1436033]
- Tgfb1 acts causally upstream of or within negative regulation of cell population proliferation [PMID 8421714]
- Tgfb1 acts causally upstream of or within positive regulation of gene expression (input Ptgs2) [PMID 17293613]
- Tgfb1 acts causally upstream of or within T cell activation [PMID 18997793]
- Tgfb1 acts causally upstream of or within positive regulation of DNA-templated transcription [PMID 15282343]
- Tgfb1 acts causally upstream of or within intracellular calcium ion homeostasis (occurs in thymocyte) [PMID 12646629]
- Tgfb1 acts causally upstream of or within branch elongation involved in mammary gland duct branching (occurs in mammary gland duct) [PMID 18614704]
- Tgfb1 acts causally upstream of or within negative regulation of gene expression (input Cdh1) [PMID 29529050]
- Tgfb1 acts causally upstream of or within negative regulation of T cell proliferation [PMID 17481928]
- Tgfb1 acts causally upstream of or within positive regulation of cell population proliferation [PMID 15604101]
- Tgfb1 acts causally upstream of or within osteoclast differentiation [PMID 21841309]
- Tgfb1 acts causally upstream of or within skeletal muscle tissue development [PMID 1436033]
- Tgfb1 acts causally upstream of or within positive regulation of transcription by RNA polymerase II [PMID 17951031]
- Tgfb1 acts causally upstream of or within positive regulation of transcription by RNA polymerase II (input Runx2) [PMID 31336344]
- Tgfb1 acts causally upstream of or within protein phosphorylation [PMID 17898001]
- Tgfb1 acts causally upstream of or within regulation of binding [PMID 15282343]
- Tgfb1 acts causally upstream of or within transforming growth factor beta receptor signaling pathway [PMID 23868260]
- Tgfb1 acts causally upstream of or within T cell homeostasis (occurs in lymph node) [PMID 17481928]
- Tgfb1 acts causally upstream of or within epithelial to mesenchymal transition [PMID 29529050]
- Tgfb1 acts causally upstream of or within cell population proliferation (acts on population of epithelial cell) [PMID 12208849]
- Tgfb1 acts causally upstream of or within positive regulation of transcription by RNA polymerase II (input Mixl1) [PMID 17568773]
- Tgfb1 acts causally upstream of or within Notch signaling pathway [PMID 25446530]
- Tgfb1 acts causally upstream of or within cell population proliferation (acts on population of leukocyte) [PMID 8421714]
- Tgfb1 acts causally upstream of or within muscle cell cellular homeostasis [PMID 25715398]
- Tgfb1 acts causally upstream of or within regulation of actin cytoskeleton organization [PMID 21911934]
- Tgfb1 acts causally upstream of or within cellular response to growth factor stimulus [PMID 7848824]
- Tgfb1 acts causally upstream of or within primordial germ cell migration (results in movement of primordial germ cell) [PMID 15993878]
- Tgfb1 acts causally upstream of or within negative regulation of T cell activation [PMID 12646629]
- Tgfb1 acts causally upstream of or within connective tissue development [PMID 25715398]
- Tgfb1 acts causally upstream of or within obsolete positive regulation of histone deacetylation [PMID 15657445]
- Tgfb1 acts causally upstream of or within cellular response to transforming growth factor beta stimulus [PMID 23861879]
- Tgfb1 acts causally upstream of or within positive regulation of protein localization to nucleus [PMID 21911934]
- Tgfb1 acts causally upstream of or within obsolete positive regulation of histone acetylation [PMID 15990875]
- Tgfb1 acts causally upstream of or within inflammatory response [PMID 8421714]
- Tgfb1 acts causally upstream of or within regulation of striated muscle tissue development [PMID 11711431]
- Tgfb1 acts causally upstream of or within cell activation [PMID 21956870]
- Tgfb1 acts causally upstream of or within regulation of branching involved in mammary gland duct morphogenesis [PMID 17898001]
- Tgfb1 acts causally upstream of or within lens fiber cell differentiation (results in acquisition of features of crystallin accumulating cell) [PMID 17215516]
- Tgfb1 acts causally upstream of or within negative regulation of ossification [PMID 15820682]
- Tgfb1 acts causally upstream of or within mammary gland branching involved in thelarche [PMID 18614704]
- Tgfb1 acts causally upstream of or within animal organ morphogenesis [PMID 8421714]
- Tgfb1 acts causally upstream of or within defense response [PMID 8421714]
- Tgfb1 acts causally upstream of or within regulation of cell population proliferation [PMID 11799106]
- Tgfb1 acts causally upstream of or within negative regulation of transcription by RNA polymerase II (input Afp) [PMID 15657445]
- Tgfb1 acts causally upstream of or within positive regulation of fibroblast migration [PMID 23871832]
- Tgfb1 acts causally upstream of or within skeletal system development [PMID 1436033]
- Tgfb1 acts causally upstream of or within tolerance induction to self antigen [PMID 17481928]
- Tgfb1 acts causally upstream of or within T cell differentiation (occurs in lymph node) [PMID 17481928]
- Tgfb1 acts causally upstream of or within negative regulation of transcription by RNA polymerase II (input Bglap) [PMID 15990875]
- Tgfb1 acts causally upstream of or within regulation of sodium ion transport [PMID 16941024]
- Tgfb1 acts causally upstream of or within regulation of cell cycle [PMID 19056892]
- Tgfb1 acts causally upstream of or within regulation of protein import into nucleus [PMID 11799106]
- Tgfb1 acts causally upstream of or within positive regulation of transcription by RNA polymerase II (input Smad7) [PMID 15990875]
- Tgfb1 acts causally upstream of or within positive regulation of odontogenesis [PMID 7848824]
- Tgfb1 acts causally upstream of or within myeloid dendritic cell differentiation (occurs in skin; results in acquisition of features of Langerhans cell) [PMID 17938236]
- Tgfb1 acts causally upstream of or within endoderm development [PMID 9921650]
- Tgfb1 acts causally upstream of or within negative regulation of transcription by RNA polymerase II [PMID 15990875]
- Tgfb1 acts causally upstream of or within positive regulation of isotype switching to IgA isotypes [PMID 14988498]
- Tgfb1 acts causally upstream of or within mammary gland development [PMID 1821856]
- Tgfb1 acts causally upstream of or within columnar/cuboidal epithelial cell maturation (occurs in ameloblast) [PMID 31336344]
- Tgfb1 acts causally upstream of or within regulation of regulatory T cell differentiation [PMID 21245484]
- Tgfb1 acts causally upstream of or within regulation of gene expression [PMID 23871832]
- Tgfb1 has protein binding; input Col1a1 [PMID 17018525]
- Tgfb1 has protein binding; input Lox [PMID 18835815]
- Tgfb1 has protein binding; input Nrep [PMID 14985127]
- Tgfb1 has transforming growth factor beta receptor binding; input Tgfbr1 [PMID 17878231]
- Tgfb1 has transforming growth factor beta receptor binding [PMID 1436033]
- Tgfb1 has transforming growth factor beta receptor binding; input Tgfbr2 [PMID 17878231]
Other statements:
- Tgfb1 (located in cytoplasm (part of ameloblast)) [PMID 31336344]
- Tgfb1 (located in extracellular matrix (part of lung)) [PMID 2209468]
- Tgfb1 (located in extracellular matrix) [PMID 12208849]
- Tgfb1 (located in extracellular region (part of endothelial cell)) [PMID 18753609]
- Tgfb1 (located in extracellular region (part of macrophage)) [PMID 18753609]